# PF-06843195
Type: synthetic organic

Targets:
1. phosphatidylinositol-4,5-bisphosphate 3-kinase catalytic subunit alpha [PIK3CA] (inhibitor, inhibition; pKi 10.7; human; PMID 33356246)
2. phosphatidylinositol-4,5-bisphosphate 3-kinase catalytic subunit beta [PIK3CB] (inhibitor, inhibition; pKi 8.7; human; PMID 33356246)
3. phosphatidylinositol-4,5-bisphosphate 3-kinase catalytic subunit delta [PIK3CD] (inhibitor, inhibition; pKi 9.6; human; PMID 33356246)